Rap guanine nucleotide exchange factor-like 1 (gene RAPGEFL1, UniProt Q9UHV5, HMDBP11455, locus 17q21.1); also called Link GEFII, Link guanine nucleotide exchange factor II

Organism: Homo sapiens
General function: Involved in guanyl-nucleotide exchange factor activity
Specific function: Probable guanine nucleotide exchange factor (GEF)
Domains: RasGEF (PF00617)

Associated metabolites
Guanosine triphosphate; Guanosine diphosphate; Guanosine monophosphate

Gene Ontology
Component: cell part; intracellular
Function: guanyl-nucleotide exchange factor activity; gtpase regulator activity; nucleoside-triphosphatase regulator activity; enzyme regulator activity
Process: signal transduction; regulation of cellular process; intracellular signal transduction; small gtpase mediated signal transduction; regulation of biological process; biological regulation

References
PMID 14702039, PMID 15489334, PMID 16625196